Pathway figure: Montelukast induces beneficial behavioral outcomes and reduces inflammation in male and female rats
Paper: Montelukast induces beneficial behavioral outcomes and reduces inflammation in male and female rats. Ira S. Rostevanov, et al. Front Immunol. 2022;13:981440. PMC9487911, F1
Text mining of the figure suggests these Mus musculus genes: lt, Lta, oh

Caption: Eicosanoids synthesis cascade. PLA2 produces AA from membrane phospholipids. Thereafter, there are two main pathways for AA metabolism: 1) COX pathway - the enzymes COX-1 and 2 convert AA to PGH2 which is converted by different isozymes to various prostaglandins and thromboxanes; and, 2) 5-LOX pathway - the enzyme 5-LOX (together with the enzyme FLAP) converts AA to LTA4, which is then converted to various leukotrienes. Medications that influence the synthesis/activity of mediators/enzymes are marked in red. Arrow indicates “production/induction”; solid line indicates inhibition/locking; dashed line indicates indirect inhibition. AA, arachidonic acid; COX, cyclooxygenase; FLAP, five lipoxygenase activating protein; LOX, lipoxygenase; LT, leukotriene; NSAIDs, non-steroidal anti-inflammatory drugs; PG, prostaglandin; PL, phospholipase; TX, thromboxane.
